Melatonin alleviates titanium nanoparticles induced osteolysis via activation of butyrate/GPR109A signaling pathway
Melatonin alleviates titanium nanoparticles induced osteolysis via activation of butyrate/GPR109A signaling pathway. Yanglin Wu, et al. J Nanobiotechnology. 2021;19:170. PMC8182936, F7

Metabolic pathways of three major SCFAs from carbohydrate fermentation. The gut microbiota synthetizes three major SCFAs, acetate, propionate, and butyrate through dietary fiber. Acetate is synthesized via the Wood-Ljungdahl pathway and pyruvate. Propionate can be produced from the propanediol, succinate, and acrylate pathway. Butyrate is formed through the molecule of acetyl-CoA
